8-hydroxyguanine
Homo sapiens, Comparative Toxicogenomics Database, MeSH C024829

Interactions in context:
- MT3 protein results in decreased abundance of 8-hydroxyguanine (PMID 15190073)
- OGG1 protein results in decreased abundance of 8-hydroxyguanine (PMID 21925250)
- WRN protein results in decreased susceptibility to 8-hydroxyguanine (PMID 25730140)

Effects on cell and tissue processes:
- [manganese chloride results in increased cellular response to DNA damage stimulus] which results in increased abundance of 8-hydroxyguanine, in Embryo, Mammalian, Neurons, Cell Line, Transformed (PMID 35063473)
- [manganese chloride results in increased detection of oxidative stress] which results in increased abundance of 8-hydroxyguanine, in Embryo, Mammalian, Neurons, Cell Line, Transformed (PMID 35063473)
- [8-hydroxyguanine affects G-quadruplex DNA formation] which results in increased expression of PCNA mRNA, in Neuroglia, Cell Line, Tumor (PMID 30604962)
